Pathway: pyruvate fermentation to lactate
Organism: Streptococcus equi subsp. equi (strain 4047)

Class: Fermentation

Sub-pathway: (S)-lactate from pyruvate
Step 1 of 1: L-lactate dehydrogenase, gene ldh (SEQ_1169), UniProt C0M7H8, EC 1.1.1.27
  (S)-lactate + NAD(+) = pyruvate + NADH + H(+) [RHEA:23444]
  Regulation: Allosterically activated by fructose 1,6-bisphosphate (FBP).
  Location: Cytoplasm
  Evidence for the pathway: by sequence model
